MNXR187489: reaction in the MetaNetX namespace

Reaction: (4S)-perillyl aldehyde (MNXM2149) + Flavin (MNXM729101) + 2 H2O (WATER) = Reduced flavin (MNXM728242) + (4S)-perillyl alcohol (MNXM731537) + O2 (MNXM735438)
Not balanced or not checked.

The same reaction in each source database:
- ModelSEED rxn47521: O2 + Perillyl alcohol + Reduced flavin = 2 H2O + H+ + Flavin + (-)-perillyl aldehyde
